Reactions and enzymes of one metabolic pathway
1. (3S)-3-methyl-2-oxopentanoate = 2-methylbutanal + CO2
   enzyme: pyruvate decarboxylase (EC 4.1.1.1) [Arabidopsis thaliana PDC1, PDC2, PDC3, PDC4]; benzoylformate decarboxylase (EC 4.1.1.7); branched-chain-2-oxoacid decarboxylase (EC 4.1.1.72) [Saccharomyces cerevisiae S288C ARO10, PDC1, PDC5, PDC6, THI3]
   note: natural substrates
   ids: KEGG R03894; MetaCyc 4.1.1.72-RXN; BRENDA BR48316,BS370627
2. L-isoleucine + 2-oxoglutarate = 3-methyl-2-oxopentanoate + L-glutamate
   enzyme: branched-chain-amino-acid transaminase (EC 2.6.1.42) [Homo sapiens BCAT1, BCAT2; Mus musculus Bcat1, Bcat2; Saccharomyces cerevisiae S288C BAT1, BAT2; Escherichia coli K-12 ilvE; Arabidopsis thaliana BCAT1, BCAT2, BCAT3, BCAT5, BCAT6; Bacillus subtilis subsp. subtilis str. 168 ilvE, ilvK]; 2-aminohexanoate transaminase (EC 2.6.1.67); (R)-amine:2-oxo acid transaminase (EC 2.6.1.B21)
   note: Also acts on L-leucine and L-valine.; natural substrates
   ids: KEGG R02199; MetaCyc BRANCHED-CHAINAMINOTRANSFERILEU-RXN; SABIO-RK 2171,9086; BRENDA BS356522,BS452227
3. 2-methylbutanal + NADH = 2-methylbutanol + NAD+
   enzyme: alcohol dehydrogenase (EC 1.1.1.1) [Homo sapiens ADH1A, ADH1B, ADH1C, ADH6, ADH7, ADH5; Mus musculus Adh1, Adh7, Adh5; Saccharomyces cerevisiae S288C ADH1, ADH2, ADH3, ADH4, ADH5, SFA1; Escherichia coli K-12 yiaY, adhE, adhP, eutG, frmA; Arabidopsis thaliana ADH1, At1g22430, At1g22440, At1g32780, At1g64710, At4g22110, At5g24760, At5g42250, ADH2]; alcohol dehydrogenase (NADP+) (EC 1.1.1.2) [Homo sapiens AKR1A1, AKR7A3; Mus musculus Akr1a1; Saccharomyces cerevisiae S288C ADH6, ADH7, YPR1; Escherichia coli K-12 ahr, dkgA, dkgB, gpr, yahK, yeaE, yqhD]; cyclohexanol dehydrogenase (EC 1.1.1.245); 3-methylbutanal reductase (EC 1.1.1.265) [Saccharomyces cerevisiae S288C GRE2]
   note: natural substrates
   ids: MetaCyc RXN-7694; SABIO-RK 10153; BRENDA BS165071_WOP
Gene names in square brackets are Swiss-Prot proteins with that EC number.

Pathway: L-isoleucine degradation II (MetaCyc pathway; reactions matched in BKMS-react)